Automatic matches of the figure's words to Homo sapiens gene names (unchecked): CPD

Caption: Biosynthesis of steroids and BRs, and the Arabidopsis enzymes involved. The metabolic products are shown in boxes and the enzymes involved in the pathway are depicted in red. The predominant pathway to synthesize BL runs from the campestanol (CN)-independent pathway and late C-6 oxodation pathway and is indicated by the red arrows. The CN-dependent pathway is represented by the green arrows. Compounds measured in this study are indicated in a green box.
Paper: Brassinosteroid biosynthesis and signalling in Petunia hybrida . Nathalie Verhoef, et al. J Exp Bot. 2013 May;64(8):2435-2448. PMC3654430, F1
Pathway figure: Biosynthesis of steroids and BRs, and the Arabidopsis enzymes involved
